MNXR151437: Diphthine synthase

Reaction: S-adenosyl-L-homocysteine + 2 3 Carboxy 3 methylammonio propyl L histidine = S-adenosyl-L-methionine + 2-(3-amino-3-carboxypropyl)-L-histidine
Not balanced or not checked.
Compounds:
- S-adenosyl-L-homocysteine (MNXM1102167; chebi:57856), C14H20N6O5S, charge 0, SMILES NC1=NC=NC2=C1N=CN2[C@@H]1O[C@H](CSCC[C@H]([NH3+])C(=O)[O-])[C@@H](O)[C@H]1O
- 2 3 Carboxy 3 methylammonio propyl L histidine (MNXM735140; biggM:cmaphis)
- S-adenosyl-L-methionine (MNXM1363767; chebi:59789), C15H23N6O5S, charge 1, SMILES C[S+](CC[C@H]([NH3+])C(=O)[O-])C[C@H]1O[C@@H](N2C=NC3=C2N=CN=C3N)[C@H](O)[C@@H]1O
- 2-(3-amino-3-carboxypropyl)-L-histidine (MNXM3804; chebi:17144), C10H16N4O4, charge 0, SMILES NC(CCC1=NC=C(C[C@H](N)C(=O)O)N1)C(=O)O
EC numbers: 2.1.1.98 (diphthine synthase)

The same reaction in each source database:
- BiGG DIPS (Diphthine synthase): S-Adenosyl-L-homocysteine + H+ + 2 3 Carboxy 3  methylammonio propyl L histidine C11H18N4O4 = S-Adenosyl-L-methionine + 2  3 Carboxy 3 aminopropyl  L histidine C10H16N4O4
